Organism: Homo sapiens

Regulation collected from pathway and interaction resources:
1. Signalling regulators without a cited paper, each activates [this gene product]: ADRA1A, ADRA1D, AGTR1, ANXA1, BUD31, CCKAR, CCKBR, CRHR1, CXCR4, EDNRA, F2R, GRM1, IGF1R, ITGA2B, LAP3, LPAR1, LPAR6, NPY1R, PTH1R, S1PR2, S1PR3, S1PR4, S1PR5, SLC33A1, SLC52A2, TBXA2R, UGGT1 [KEGG]; CAMK1, CAMK1D, CAMK1G, CAMK2A, CAMK2B, CAMK2D, CAMK2G, CAMK4, MAPK1, MAPK11, MAPK12, MAPK13, MAPK14, MAPK3, PRKACA+PRKACB+PRKACG, RPS6KA4, RPS6KA5 [KEGG-MEDICUS]
2. AR (Androgen receptor) regulates transcription of [this gene product] [HTRIdb; PMID 20610535]
3. FOXP3 (Forkhead box protein P3) regulates transcription of [this gene product] [HTRIdb; PMID 20554955]

Intercellular roles and location: intracellular, transmembrane, transmembrane predicted

Target: ATF6B
Identifier: Q99941
Protein name: Cyclic AMP-dependent transcription factor ATF-6 beta